Relations of Homo sapiens CPLX2 in Comparative Toxicogenomics Database, through Pathway Commons
Gene-to-gene relations here were derived automatically, often by joining two papers through a shared chemical. They need not mean that one gene acts on the other.

CPLX2 has its expression controlled by NAT10 [PMID 35877022].
CPLX2 is affected by Arsenic [PMID 25304211]; CGP 52608 [PMID 28238834]; Licochalcone B [PMID 33647349]; N(alpha)-methyl-L-tryptophan [PMID 31054353]; Resveratrol [PMID 23557933]; aflatoxin B1 [PMID 27153756]; amiodarone [PMID 19774075]; arsenite(3-) [PMID 23974009]; benzo[a]pyrene [PMID 27901495]; bisphenol A [PMID 30903817]; butanal [PMID 26079696]; cadmium atom [PMID 35301059]; diazinon [PMID 22964155]; dicrotophos [PMID 28302478]; ethanol [PMID 28986285]; ivermectin [PMID 32959892]; perfluorooctanoic acid [PMID 26879310]; propanal [PMID 26079696]; silicon dioxide [PMID 25895662]; testosterone [PMID 33359661]; urethane [PMID 28818685]; valproic acid [PMID 29154799].
CPLX2 is in a complex with RORA.